Candidate Homo sapiens genes, from OCR of the figure and alias matching: ALAD, AIP, EPX

Caption: Figure 1 Haem biosynthetic pathway showing the sites of enzyme deficiencies in the porphyrias. Enzymes: 1, 5-aminolevulinate (ALA) synthase; 2, ALA dehydratase (porphobilinogen synthase); 3, hydroxymethylbilane synthase (porphobilinogen deaminase); 4, uroporphyrinogen III synthase; 5, uroporphyrinogen decarboxylase; 6, coproporphyrinogen oxidase; 7, protoporphyrinogen oxidase; 8, ferrochelatase.
Paper: ACP Best Practice No 165. A Deacon, et al. J Clin Pathol. 2001 Jul;54(7):500-507. PMC1731474, F1
Pathway figure: ACP Best Practice No 165
